Reaction catalysed:
- a primary alcohol + NAD(+) = an aldehyde + NADH + H(+)
- a secondary alcohol + NAD(+) = a ketone + NADH + H(+)
Rhea reactions: a primary alcohol + NAD(+) = an aldehyde + NADH + H(+) (RHEA:10736); a secondary alcohol + NAD(+) = a ketone + NADH + H(+) (RHEA:10740); ethanol + NAD(+) = acetaldehyde + NADH + H(+) (RHEA:25290)
Cofactors recorded on its proteins: Zn(2+) (178), Fe(2+) (8), Fe cation (4), a divalent metal cation (1), Mn(2+) (1)
Pathways recorded on its proteins:
- Mycotoxin biosynthesis (4)
- Amine and polyamine degradation; ethanolamine degradation (2)
- Secondary metabolite biosynthesis; terpenoid biosynthesis (1)
- Alcohol metabolism; ethanol biosynthesis via fermentation pathway (1)
- Amino-acid degradation; L-threonine degradation via oxydo-reductase pathway; glycine from L-threonine (1)
- Secondary metabolite biosynthesis (1)
- Alkaloid biosynthesis (1)

Swiss-Prot proteins (256 in 171 organisms):
- Alligator mississippiensis (American alligator): P80222
- Anas platyrhynchos (Mallard) (Anas boschas): ADH1 (P30350)
- Apteryx australis (Southern brown kiwi): ADH1 (P49645)
- Arabidopsis thaliana (Mouse-ear cress): ADH1 (P06525), At1g22430 (Q9SK86), At1g22440 (Q9SK87), At1g32780 (A1L4Y2), At1g64710 (Q8VZ49), At4g22110 (Q0V7W6), At5g24760 (Q8LEB2), At5g42250 (Q9FH04), ADH2 (Q96533)
- Aspergillus flavus (strain ATCC 200026 / FGSC A1120 / IAM 13836 / NRRL 3357 / JCM 12722 / SRRC 167): adh1 (P41747), adhB (A0A7U2MMF3), FDH1 (P9WEE4)
- Aspergillus nidulans (strain FGSC A4 / ATCC 38163 / CBS 112.46 / NRRL 194 / M139) (Emericella nidulans): alcA (P08843), alcB (P54202), alcC (P07754), asqE (Q5AR48)
- Aspergillus oryzae (strain ATCC 42149 / RIB 40) (Yellow koji mold): FDH1 (P0CL53)
- Aspergillus sp. (strain MF297-2): notN (E1ACQ9)
- Bactrocera oleae (Olive fruit fly) (Dacus oleae): ADH (Q9NAR7)
- Bos taurus (Bovine): ADH5 (Q3ZC42)
- Caenorhabditis elegans: adh-1 (Q17334), sodh-2 (O45687), adh-5 (Q17335), dhs-3 (A5JYX5)
- Candida albicans (Yeast): ADH1 (P43067)
- Candida albicans (strain SC5314 / ATCC MYA-2876) (Yeast): ADH2 (O94038)
- Candida maltosa (Yeast): FDH1 (Q06099)
- Catharanthus roseus (Madagascar periwinkle) (Vinca rosea): P85440
- Cenchrus americanus (Pearl millet) (Pennisetum glaucum): ADH1 (P14219)
- Ceratitis capitata (Mediterranean fruit fly) (Tephritis capitata): ADH1 (P48814), ADH2 (P48815)
- Ceratitis cosyra (Mango fruit fly) (Trypeta cosyra): ADH1 (Q70UN9), ADH2 (Q70UP5)
- Ceratitis rosa (Natal fruit fly) (Pterandrus rosa): ADH2 (Q70UP6)
- Cereibacter sphaeroides (strain ATCC 17023 / DSM 158 / JCM 6121 / CCUG 31486 / LMG 2827 / NBRC 12203 / NCIMB 8253 / ATH 2.4.1.) (Rhodobacter sphaeroides): adhI (P72324)
- Clostridium acetobutylicum (strain ATCC 824 / DSM 792 / JCM 1419 / IAM 19013 / LMG 5710 / NBRC 13948 / NRRL B-527 / VKM B-1787 / 2291 / W): adhE (P33744)
- Cochliobolus heterostrophus (strain C4 / ATCC 48331 / race T) (Southern corn leaf blight fungus) (Bipolaris maydis): OXI1 (N4WE73), RED2 (N4WE43), RED3 (N4WW42)
- Columba livia (Rock dove): ADH1 (P86883)
- Coturnix japonica (Japanese quail) (Coturnix coturnix japonica): ADH1 (P19631)
- Cupriavidus necator (Alcaligenes eutrophus) (Ralstonia eutropha): adh (P14940)
- Cupriavidus necator (strain ATCC 17699 / DSM 428 / KCTC 22496 / NCIMB 10442 / H16 / Stanier 337) (Ralstonia eutropha): adh (Q0KDL6)
- Dictyostelium discoideum (Social amoeba): adh5 (Q54TC2)
- Drosophila adiastola (Fruit fly) (Idiomyia adiastola): Adh (Q00669)
- Drosophila affinidisjuncta (Fruit fly) (Idiomyia affinidisjuncta): Adh (P21518)
- Drosophila ambigua (Fruit fly): Adh (P25139)
- Drosophila ananassae (Fruit fly): Adh (Q50L96)
- Drosophila arizonae (Fruit fly): Adh2 (P27581)
- Drosophila borealis (Fruit fly): Adh (P48584)
- Drosophila buzzatii (Fruit fly): Adh2 (P25720)
- Drosophila differens (Fruit fly): Adh (P22245)
- Drosophila equinoxialis (Fruit fly): Adh (Q9NG42)
- Drosophila erecta (Fruit fly): Adh (P28483)
- Drosophila flavomontana (Fruit fly): Adh (P48585)
- Drosophila grimshawi (Hawaiian fruit fly) (Idiomyia grimshawi): Adh (P51551)
- Drosophila guanche (Fruit fly): Adh (Q09009)
- Drosophila hawaiiensis (Fruit fly): Adh (P51549)
- Drosophila heteroneura (Fruit fly): Adh (P21898)
- Drosophila hydei (Fruit fly): Adh1 (P23236), Adh2 (P23237)
- Drosophila immigrans (Fruit fly): Adh (Q07588)
- Drosophila insularis (Fruit fly): Adh (Q9NG40)
- Drosophila lacicola (Fruit fly): Adh1 (Q27404)
- Drosophila lebanonensis (Fruit fly) (Scaptodrosophila lebanonensis): Adh (P10807)
- Drosophila madeirensis (Fruit fly): Adh (Q09010)
- Drosophila mauritiana (Fruit fly): Adh (P07162)
- Drosophila mayaguana (Fruit fly): Adh (P25721)
- Drosophila melanogaster (Fruit fly): Fdh (P46415), Adh (P00334)
- Drosophila mettleri (Fruit fly): Adh1 (P22246)
- Drosophila mimica (Fruit fly) (Idiomyia mimica): Adh (Q00671)
- Drosophila mojavensis (Fruit fly): Adh1 (P09370), Adh2 (P09369)
- Drosophila montana (Fruit fly): Adh1 (P48586), Adh2 (P48587)
- Drosophila mulleri (Fruit fly): Adh1 (P07161), Adh2 (P07160)
- Drosophila navojoa (Fruit fly): Adh1 (P12854)
- Drosophila nigra (Fruit fly) (Idiomyia nigra): Adh (Q00672)
- Drosophila orena (Fruit fly): Adh (P07159)
- Drosophila paulistorum (Fruit fly): Adh (Q9U8S9)
- Drosophila persimilis (Fruit fly): Adh (P37473)
- Drosophila picticornis (Fruit fly) (Idiomyia picticornis): Adh (P23361)
- Drosophila planitibia (Fruit fly): Adh (P23277)
- Drosophila pseudoobscura bogotana (Fruit fly): Adh (P84328)
- Drosophila pseudoobscura pseudoobscura (Fruit fly): Adh (Q6LCE4)
- Drosophila sechellia (Fruit fly): Adh (Q9GN94)
- Drosophila silvestris (Fruit fly): Adh (P23278)
- Drosophila simulans (Fruit fly): Adh (Q24641)
- Drosophila subobscura (Fruit fly): Adh (Q03384)
- Drosophila teissieri (Fruit fly): Adh (P28484)
- Drosophila tsacasi (Fruit fly): Adh (P51550)
- Drosophila virilis (Fruit fly): Adh1 (B4M8Y0)
- Drosophila wheeleri (Fruit fly): Adh2 (P24267)
- Drosophila willistoni (Fruit fly): Adh (Q05114)
- Drosophila yakuba (Fruit fly): Adh (P26719)
- Entamoeba histolytica (strain ATCC 30459 / HM-1:IMSS / ABRM): ADH2 (Q24803)
- Equus caballus (Horse): P00327, P00328, ADH5 (P19854)
- Escherichia coli (strain ATCC 8739 / DSM 1576 / NBRC 3972 / NCIMB 8545 / WDCM 00012 / Crooks): frmA (B1J085)
- Escherichia coli (strain K12): yiaY (P37686), adhE (P0A9Q7), adhP (P39451), eutG (P76553), frmA (P25437)
- Escherichia coli (strain SMS-3-5 / SECEC): frmA (B1LIP1)
- Escherichia coli (strain UTI89 / UPEC): frmA (Q1RFI7)
- Escherichia coli O139:H28 (strain E24377A / ETEC): frmA (A7ZIA4)
- Escherichia coli O157:H7: adhE (P0A9Q8), frmA (Q8X5J4)
- Escherichia coli O1:K1 / APEC: frmA (A1A835)
- Escherichia coli O6:H1 (strain CFT073 / ATCC 700928 / UPEC): frmA (Q8FKG1)
- Escherichia coli O6:K15:H31 (strain 536 / UPEC): frmA (Q0TKS7)
- Escherichia coli O9:H4 (strain HS): frmA (A7ZX04)
- Euphorbia lathyris (Caper spurge): ADH1 (A0A165U5V5)
- Fragaria ananassa (Strawberry) (Fragaria chiloensis x Fragaria virginiana): ADH (P17648)
- Gadus morhua (Atlantic cod): P81600, P81601
- Gadus morhua subsp. callarias (Baltic cod) (Gadus callarias): P26325
- Gallus gallus (Chicken): ADH1 (P23991)
- Geobacillus stearothermophilus (Bacillus stearothermophilus): adhT (P12311), adh (P42327), P42328
- Geomys attwateri (Attwater's pocket gopher) (Geomys bursarius attwateri): ADH1 (Q9Z2M2)
- Geomys bursarius (Plains pocket gopher) (Mus bursarius): ADH1 (Q64413)
- Geomys knoxjonesi (Jones' pocket gopher): ADH1 (Q64415)
- Haemophilus influenzae (strain ATCC 51907 / DSM 11121 / KW20 / Rd): frmA (P44557)
- Homo sapiens (Human): ADH1A (P07327), ADH1B (P00325), ADH1C (P00326), ADH6 (P28332), ADH7 (P40394), ADH5 (P11766)
- Hordeum vulgare (Barley): ADH1 (P05336), ADH2 (P10847), ADH3 (P10848)
- Kluyveromyces lactis (strain ATCC 8585 / CBS 2359 / DSM 70799 / NBRC 1267 / NRRL Y-1140 / WM37) (Yeast) (Candida sphaerica): ADH1 (P20369), ADH2 (P49383), ADH3 (P49384), ADH4 (P49385)
- Kluyveromyces marxianus (Yeast) (Candida kefyr): ADH1 (Q07288), ADH2 (Q9P4C2)
- Komagataella pastoris (Yeast) (Pichia pastoris): FLD1 (O74685)
- Macaca mulatta (Rhesus macaque): ADH1A (P28469)
- Malus domestica (Apple) (Pyrus malus): ADH (P48977)
- Mesocricetus auratus (Golden hamster): ADH1 (P86885)
- Methylobacter marinus: fdh (P47734)
- Moraxella sp. (strain TAE123): adh (Q8GIX7)
- Mus musculus (Mouse): Adh1 (P00329), Adh7 (Q64437), Adh5 (P28474)
- Mycobacterium bovis (strain ATCC BAA-935 / AF2122/97): adhB (Q7U1B9)
- Mycobacterium tuberculosis (strain ATCC 25618 / H37Rv): adhA (P9WQC1), adhB (P9WQC7), adhD (P9WQB9), adh (P9WQC3), Rv1895 (O07737)
- Mycobacterium tuberculosis (strain CDC 1551 / Oshkosh): adhA (P9WQC0), adhB (P9WQC6), adhD (P9WQB8), adh (P9WQC2)
- Myxine glutinosa (Atlantic hagfish): P80360
- Naja naja (Indian cobra): P80512
- Neurospora crassa (strain ATCC 24698 / 74-OR23-1A / CBS 708.71 / DSM 1257 / FGSC 987): adh-1 (Q9P6C8)
- Octopus vulgaris (Common octopus): OCTVUL_1B012658 (P81431)
- Oryctolagus cuniculus (Rabbit): ADH1 (Q03505), ADH2-1 (O46649), ADH2-2 (O46650), ADH5 (O19053)
- Oryza sativa subsp. indica (Rice): ADH1 (Q75ZX4), ADH2 (Q4R1E8), ADHIII (A2XAZ3)
- Oryza sativa subsp. japonica (Rice): ADH1 (Q2R8Z5), ADH2 (Q0ITW7), Os02g0815500 (Q0DWH1)
- Pan troglodytes (Chimpanzee): ADH1B (Q5R1W2)
- Papio hamadryas (Hamadryas baboon): ADH1B (P14139), ADH1C (O97959)
- Paracoccus denitrificans: flhA (P45382)
- Pelophylax perezi (Perez's frog) (Rana perezi): P22797
- Peromyscus maniculatus (North American deer mouse): ADH1 (P41680), ADH6 (P41681)
- Petunia hybrida (Petunia): ADH1 (P25141)
- Photobacterium damsela subsp. piscicida (Pasteurella piscicida): frmA (P39450)
- Pisum sativum (Garden pea) (Lathyrus oleraceus): P12886, P80572
- Pongo abelii (Sumatran orangutan) (Pongo pygmaeus abelii): ADH1A (Q5RBP7), ADH6 (Q5R7Z8)
- Pseudomonas sp: terPD (P33010)
- Rattus norvegicus (Rat): Adh1 (P06757), Adh6 (Q5XI95), Adh7 (P41682), Adh5 (P12711)
- Rhizobium meliloti (strain 1021) (Ensifer meliloti) (Sinorhizobium meliloti): adhA (O31186)
- Saara hardwickii (Indian spiny-tailed lizard) (Uromastyx hardwickii): P25405, P25406, P80467
- Saccharolobus solfataricus (strain ATCC 35092 / DSM 1617 / JCM 11322 / P2) (Sulfolobus solfataricus): adh (P39462)
- Saccharomyces cerevisiae (strain ATCC 204508 / S288c) (Baker's yeast): ADH1 (P00330), ADH2 (P00331), ADH3 (P07246), ADH4 (P10127), ADH5 (P38113), SFA1 (P32771)
- Saccharomyces cerevisiae (strain YJM789) (Baker's yeast): ADH4 (A6ZTT5)
- Saccharomyces pastorianus (Lager yeast) (Saccharomyces cerevisiae x Saccharomyces eubayanus): ADH5 (Q6XQ67)
- Salmonella typhimurium (strain LT2 / SGSC1412 / ATCC 700720): eutG (P41795)
- Scaptomyza albovittata (Fruit fly): Adh (P25988)
- Scaptomyza crassifemur (Fruit fly) (Drosophila crassifemur): Adh (Q00670)
- Scheffersomyces stipitis (strain ATCC 58785 / CBS 6054 / NBRC 10063 / NRRL Y-11545) (Yeast) (Pichia stipitis): ADH1 (O00097), ADH2 (O13309)
- Schizosaccharomyces pombe (strain 972 / ATCC 24843) (Fission yeast): adh4 (Q09669), adh1 (P00332), SPBC1539.07c (P78870), SPCC13B11.04c (O74540)
- Scyliorhinus canicula (Small-spotted catshark) (Squalus canicula): P86884
- Shigella sonnei (strain Ss046): frmA (Q3Z550)
- Solanum lycopersicum (Tomato) (Lycopersicon esculentum): ADH2 (P28032)
- Solanum tuberosum (Potato): ADH1 (P14673), ADH2 (P14674), ADH3 (P14675)
- Sparus aurata (Gilthead sea bream): P79896
- Staphylococcus aureus (strain COL): adh (Q5HI63)
- Staphylococcus aureus (strain MRSA252): adh (Q6GJ63)
- Staphylococcus aureus (strain MSSA476): adh (Q6GBM4)
- Staphylococcus aureus (strain MW2): adh (Q8NXU1)
- Staphylococcus aureus (strain Mu50 / ATCC 700699): adh (Q99W07)
- Staphylococcus aureus (strain N315): adh (Q7A742)
- Staphylococcus aureus (strain NCTC 8325 / PS 47): adh (Q2G0G1)
- Staphylococcus aureus (strain USA300): adh (Q2FJ31)
- Staphylococcus aureus (strain bovine RF122 / ET3-1): adh (Q2YSX0)
- Staphylococcus epidermidis (strain ATCC 12228 / FDA PCI 1200): adh (Q8CQ56)
- Staphylococcus epidermidis (strain ATCC 35984 / DSM 28319 / BCRC 17069 / CCUG 31568 / BM 3577 / RP62A): adh (Q5HRD6)
- Streptococcus pneumoniae serotype 2 (strain D39 / NCTC 7466): adhE (A0A0H2ZM56)
- Streptococcus pneumoniae serotype 4 (strain ATCC BAA-334 / TIGR4): adhE (A0A0H2URT2)
- Struthio camelus (Common ostrich): ADH1 (P80338)
- Sulfolobus acidocaldarius (strain ATCC 33909 / DSM 639 / JCM 8929 / NBRC 15157 / NCIMB 11770): adh (Q4J781)
- Sulfolobus sp. (strain RC3): adh (P50381)
- Sulfurisphaera tokodaii (strain DSM 16993 / JCM 10545 / NBRC 100140 / 7) (Sulfolobus tokodaii): adh (Q96XE0)
- Synechocystis sp. (strain ATCC 27184 / PCC 6803 / Kazusa): frmA (P73138)
- Thermococcus barophilus: TBCH5v1_0547 (A0A0S1X9S7)
- Trifolium repens (Creeping white clover): ADH1 (P13603)
- Yarrowia lipolytica (strain CLIB 122 / E 150) (Yeast) (Candida lipolytica): ADH2 (F2Z678)
- Zaprionus tuberculatus (Vinegar fly): Adh (P51552)
- Zea luxurians (Guatemalan teosinte) (Euchlaena luxurians): ADH1 (Q07264)
- Zea mays (Maize): ADH1 (P00333), ADH2 (P04707), FDH (P93629)
- Zymomonas mobilis subsp. mobilis (strain ATCC 10988 / DSM 424 / LMG 404 / NCIMB 8938 / NRRL B-806 / ZM1): adhB (F8DVL8)
- Zymomonas mobilis subsp. mobilis (strain ATCC 31821 / ZM4 / CP4): adhA (P20368), adhB (P0DJA2)

This is EC 1.1.1.1, alcohol dehydrogenase.
Other names: aldehyde reductase
Class: Oxidoreductases (EC 1.-.-.-) > Acting on the CH-OH group of donors (EC 1.1.-.-) > With NAD(+) or NADP(+) as acceptor (EC 1.1.1.-)
Comments:
- Acts on primary or secondary alcohols or hemi-acetals with very broad specificity; however the enzyme oxidizes methanol much more poorly than ethanol.
- The animal, but not the yeast, enzyme acts also on cyclic secondary alcohols.
- Formerly EC 1.1.1.32.
